EC 1.14.13.83: precorrin-3B synthase (BRENDA)
Synonyms: Bmei0715, CobG, CobZ, precorrin-3A monooxygenase, precorrin-3X synthase
BRENDA pathways: vitamin B12 metabolism
KEGG pathways: Porphyrin metabolism
MetaCyc pathways: cob(II)yrinate a,c-diamide biosynthesis II (late cobalt incorporation)

Roessner, C.A.; Spencer, J.B.; Ozaki, S.; Min, C.; Atshaves, B.P.; Nayar, P.; Anousis, N.; Stolowich, N.J.; Holderman, M.T.; Scott, A.I. Overexpression in Escherichia coli of 12 vitamin B12 biosynthetic enzymes (1995), Protein Expr. Purif., 6, 155-163.
Organisms: Pseudomonas denitrificans (nom. rej.)
Natural substrates and products: biosynthesis of vitamin B12
Substrates and products: precorrin-3 + NADH + H+ + O2 => precorrin-3x + NAD+ + H2O
Cofactors: NADH
Metals and ions: Fe2+ (contains Fe4S4)
Molecular weight: 46690 Da (calculated from the gene sequence); 48000 Da (SDS-PAGE)
Cloning: overexpressed in recombinant strains of Escherichia coli
Names used: CobG; precorrin-3X synthase

Scott, A.I.; Roessner, C.A.; Stolowich, N.J.; Spencer, J.B.; Min, C.; Ozaki, S.I. Biosynthesis of vitamin B12. Discovery of the enzymes for oxidative ring contraction and insertion of the fourth methyl group (1993), FEBS Lett., 331, 105-108.
Organisms: Pseudomonas denitrificans (nom. rej.)
Natural substrates and products: precorrin-3 + NADH + H+ + O2 => precorrin-3x + NAD+ + H2O (biosynthesis of vitamin B12, part of the ring contractase system for oxidative ring contraction)
Substrates and products: precorrin-3 + NADH + H+ + O2 => precorrin-3x + NAD+ + H2O
Molecular weight: 45000 Da (SDS-PAGE); 46990 Da (predicted from the DNA sequence)
Cloning: expressed in Escherichia coli BL21DE3

Debussche, L.; Thibaut, D.; Cameron, B.; Crouzet, J.; Blanche, F. Biosynthesis of the corrin macrocycle of coenzyme B12 in Pseudomonas denitrificans (1993), J. Bacteriol., 175, 7430-7440.
Organisms: Pseudomonas denitrificans (nom. rej.), Pseudomonas denitrificans (nom. rej.) SC510 (RifT)
Natural substrates and products: precorrin-3A + NADH + H+ + O2 => precorrin-3B + NAD+ + H2O (pathway to coenzyme B12, biosynthesis of the corrin macrocycle, catalyzes a complex oxidative reaction involving C20 hydroxylation and gamma-lactone formation from ring-A acetate to C1) [Pseudomonas denitrificans (nom. rej.), Pseudomonas denitrificans (nom. rej.) SC510 (RifT)]; precorrin-3A + NADH + O2 -> precorrin-3B + NAD+ + H2O [Pseudomonas denitrificans (nom. rej.), Pseudomonas denitrificans (nom. rej.) SC510 (RifT)]
Substrates and products: precorrin-3A + NADH + H+ + O2 => precorrin-3B + NAD+ + H2O [Pseudomonas denitrificans (nom. rej.), Pseudomonas denitrificans (nom. rej.) SC510 (RifT)]
Metals and ions: Fe2+ (iron-sulfur protein) [Pseudomonas denitrificans (nom. rej.)]
Specific activity: 0.048 µmol/min/mg [Pseudomonas denitrificans (nom. rej.)]
Stability: upon handling or storing CobG preparations, the sulfur content, the A400, and the enzymatic activity drops simultaneously [Pseudomonas denitrificans (nom. rej.)]
Cloning: genetic and sequence analysis [Pseudomonas denitrificans (nom. rej.)]
Names used: CobG [Pseudomonas denitrificans (nom. rej.)]

Stamford, N.P.; Duggan, S.; Li, Y.; Alanine, A.I.; Crouzet, J.; Battersby, A.R. Biosynthesis of vitamin B12: the multi-enzyme synthesis of precorrin-4 and factor IV (1997), Chem. Biol., 4, 445-451.
Organisms: Pseudomonas denitrificans (nom. rej.), Pseudomonas denitrificans (nom. rej.) G3575
Natural substrates and products: precorrin-3A + NADH + H+ + O2 => precorrin-3B + NAD+ + H2O (biosynthesis of vitamin B12; product: aerobic incubation with CobG alone, if CobJ and S-adenosyl-L-methionine are included the product is precorrin-4) [Pseudomonas denitrificans (nom. rej.), Pseudomonas denitrificans (nom. rej.) G3575]
Substrates and products: precorrin-3A + NADH + H+ + O2 => precorrin-3B + NAD+ + H2O (product: aerobic incubation with CobG alone, if CobJ and S-adenosyl-L-methionine are included the product is precorrin-4) [Pseudomonas denitrificans (nom. rej.), Pseudomonas denitrificans (nom. rej.) G3575]
Metals and ions: Fe2+ (iron-sulfur protein) [Pseudomonas denitrificans (nom. rej.)]
Molecular weight: 46000 Da (SDS-PAGE) [Pseudomonas denitrificans (nom. rej.)]
Cloning: gene cobG heterologously expressed in Escherichia coli [Pseudomonas denitrificans (nom. rej.)]
Names used: CobG [Pseudomonas denitrificans (nom. rej.)]

Heldt, D.; Lawrence, A.D.; Lindenmeyer, M.; Deery, E.; Heathcote, P.; Rigby, S.E.; Warren, M.J. Aerobic synthesis of vitamin B12: ring contraction and cobalt chelation (2005), Biochem. Soc. Trans., 33, 815-819.
Organisms: Rhodobacter capsulatus
Protein: in bacteria such as Rhodobacter capsulatus CobG is substituted by an isofunctional protein called CobZ
Reaction and mechanism: precorrin-3A + NADH + H+ + O2 = precorrin-3B + NAD+ + H2O (reaction mechanism of CobZ)
Natural substrates and products: precorrin-3A + NADH + O2 -> precorrin-3B + NAD+ + H2O (the enzyme is involved in ring contraction, whereby an integral carbon atom of the tetrapyrrole-derived macrocycle is removed, and cobalt chelation during aerobic synthesis of vitamin B12, the catalytic cycle of CobZ, overview)
Substrates and products: precorrin-3A + NADH + O2 -> precorrin-3B + NAD+ + H2O (the enzyme generates a hydroxy lactone intermediate)
Cofactors: flavin (enzyme-bound)
Metals and ions: Fe2+ (the enzyme contains both a non-haem iron and an Fe-S centre)
Names used: CobZ

Iida, K.; Ohtaka, K.; Kajiwara, M. Mechanism of the ring contraction process in vitamin B12 biosynthesis by the anaerobe Propionibacterium shermanii under aerobic conditions (2007), FEBS J., 274, 3475-3481.
Organisms: Pseudomonas denitrificans (nom. rej.)
Natural substrates and products: the enzyme is involved in the mechanism of the ring contraction process during vitamin B12 biosynthesis, comparison to the ring contraction process reaction pathway under anaerobic conditions in Propionibacterium freudenreichii ssp. shermanii, overview; precorrin-3A + NADH + H+ + O2 -> precorrin-3B + NAD+ + H2O (first step in the aerobic pathway of viamin B12 biosynthesis)
Substrates and products: precorrin-3A + NADH + H+ + O2 -> precorrin-3B + NAD+ + H2O
Cofactors: NADH

Schroeder, S.; Lawrence, A.D.; Biedendieck, R.; Rose, R.S.; Deery, E.; Graham, R.M.; McLean, K.J.; Munro, A.W.; Rigby, S.E.; Warren, M.J. Demonstration that CobG, the monooxygenase associated with the ring contraction process of the aerobic cobalamin (vitamin B12) biosynthetic pathway, contains an Fe-S center and a mononuclear non-heme iron center (2009), J. Biol. Chem., 284, 4796-4805.
Organisms: Brucella melitensis, Brucella melitensis 16M, Pseudomonas denitrificans (nom. rej.)
Protein: BMEI0715 (Q8YHT1) [Brucella melitensis, Brucella melitensis 16M]
Natural substrates and products: precorrin-3A + NADH + H+ + O2 -> precorrin-3B + NAD+ + H2O (the Brucella melitensis enzyme is fully active in vitro (20 mM Tris-HCl buffer, pH 8.0, with 100 mM NaCl, S-adenosyl-L-methionine (SAM), 5-aminolevulinic acid (ALA) and NADPH, aerobic, dark, 4°C) and the mononuclear non-heme iron is reducible by dithionite and then is able to react with NO as oxygen analogue in the presence of the substrate) [Brucella melitensis, Brucella melitensis 16M]; precorrin-3A + NADH + H+ + O2 -> precorrin-3B + NAD+ + H2O (the Pseudomonas denitrificans enzyme is active in vivo but inactive in vitro (20 mM Tris-HCl buffer, pH 8.0, with 100 mM NaCl, S-adenosyl-L-methionine (SAM), 5-aminolevulinic acid (ALA) and NADPH, aerobic, dark, 4°C), the mononuclear non-heme iron is not reducible and probably rapidly inactivated outside the bacterium) [Pseudomonas denitrificans (nom. rej.)]
Metals and ions: Fe-S center [Pseudomonas denitrificans (nom. rej.), Brucella melitensis]
Function: metabolism (vitamin B12/cobalamin biosynthesis, the 4Fe-4S center, mononuclear non-heme iron, is necessary for enzyme activity) [Pseudomonas denitrificans (nom. rej.), Brucella melitensis]
Variants: C358A (no activity, no Fe-S center) [Pseudomonas denitrificans (nom. rej.), Brucella melitensis]; C364A (no activity, no Fe-S center) [Pseudomonas denitrificans (nom. rej.), Brucella melitensis]; C394A (no activity, no Fe-S center) [Pseudomonas denitrificans (nom. rej.), Brucella melitensis]; C398A (no activity, no Fe-S center) [Pseudomonas denitrificans (nom. rej.), Brucella melitensis]; C42A (active, Fe-S center present) [Pseudomonas denitrificans (nom. rej.), Brucella melitensis]; H390A (active, Fe-S center present) [Pseudomonas denitrificans (nom. rej.), Brucella melitensis]; for in vivo enzyme assays an Escherichia coli strain with all necessary genes for the production of cobyric acid except the cobG gene is used for complementation studies in combination with wild-type and mutant cobG genes (site-directed mutagenesis), for in vitro assays an Escherichia coli strain with a coupled multi-enzyme system (plasmid for the production of hydrogenobyrinic acid lacking the cobG gene) is combined with crude extract of an Escherichia coli strain overproducing GobG [Pseudomonas denitrificans (nom. rej.), Brucella melitensis]
Molecular weight: 50000 Da (SDS-PAGE, purified CobG protein) [Pseudomonas denitrificans (nom. rej.), Brucella melitensis]
Cloning: Brucella melitensis cobG is PCR-amplified, overexpression of recombinant enzyme in Escherichia coli BL21 (DE3) inducible with isopropyl-1-thio-beta-D-galactopyranoside [Brucella melitensis]; Pseudomonas denitrificans cobG is PCR-amplified in plasmid pCR427 and cloned into pET14b, overexpression of recombinant enzyme in Escherichia coli BL21 (DE3) inducible with isopropyl-1-thio-beta-D-galactopyranoside [Pseudomonas denitrificans (nom. rej.)]
Purification: centrifugation of cells, pellet resuspended in binding buffer (20 mM Tris-HCl, pH 8.0, containing 0.5 M NaCl and 5 mM imidazole), cells broken up with a cell disrupter or sonicated, centrifugation, supernatant transferred to an anaerobic glove box, applied to a metal affinity chromatography column charged with Ni2+, washed with buffer with 20 mM imidazole, elution with 400 mM imidazole [Pseudomonas denitrificans (nom. rej.), Brucella melitensis]
Names used: Bmei0715 [Brucella melitensis]; CobG [Pseudomonas denitrificans (nom. rej.), Brucella melitensis]; precorrin-3A monooxygenase [Pseudomonas denitrificans (nom. rej.), Brucella melitensis]